Ehd4 (MGI:MGI:1919619)
GO-CAM causal activity model. Organism: Mus musculus.

Annotated activities:
- Ehd4 has protein binding; input Ank2; occurs in heart [physical interaction: PMID 20489164]
Other statements:
- Ehd4 (located in perinuclear region of cytoplasm (part of cardiac muscle cell; part of heart)) [direct assay: PMID 20489164]